Vmn1r205 (MGI:MGI:2159667)
Organism: Mus musculus
Type: Gene Ontology causal activity model

Annotated activities:
- Vmn1r205 acts causally upstream of or within response to pheromone [sequence similarity: PMID 11802169]
- Vmn1r205 has pheromone binding [sequence similarity: PMID 11802169]
- Vmn1r205 has pheromone receptor activity [sequence similarity: PMID 11802169]
Other statements:
- Vmn1r205 (located in plasma membrane) [sequence similarity: PMID 11802169]